Relations of Homo sapiens CCL7 in Comparative Toxicogenomics Database, through Pathway Commons
Pathway Commons computed the links between genes from records about chemicals. Many just mean that two genes share a chemical or a treatment in the cited papers.

CCL7 catalyses a step that precedes the step catalysed by PTH [PMID 10984371, 15891005]; VDR [PMID 10984371, 15883634, 16048257].
CCL7 changes the state of ALG2 [PMID 10984371, 18997320]; ALOX5 [PMID 7577949, 10984371]; ALPP [PMID 10984371, 16815919]; ANXA5 [PMID 10984371, 11578147, 16076491]; AOC1 [PMID 10984371, 12072962]; BID [PMID 10984371, 19284563]; CALM1 [PMID 10984371, 15381065, 15628869]; CAPN1 [PMID 10984371, 31398423]; CASR [PMID 10984371]; CDK5R1 [PMID 10984371, 18242949]; CP [PMID 10984371, 17242517]; F8 [PMID 10984371, 11513607]; GABBR1 [PMID 10984371, 15627515]; GABBR2 [PMID 10984371, 15627515]; GAST [PMID 9277405, 10984371]; IL1B [PMID 10984371, 21320518]; IL2 [PMID 10984371, 21320518]; ITGB1BP2 [PMID 10984371, 23184943]; ITIH1 [PMID 10984371, 16768462]; ITIH2 [PMID 10984371, 16768462]; MARCO [PMID 10984371, 18836211]; MGP [PMID 10984371, 18369157]; MMP2 [PMID 10984371, 22314268]; MMP9 [PMID 10984371, 22314268]; OCLN [PMID 10984371, 11054866].
CCL7 changes the state of PCDH19 [PMID 10984371, 18469813]; PRL [PMID 6197504, 10984371]; PRLR [PMID 6197504, 10984371]; PTK2 [PMID 10640419, 10984371, 11054866, 29803841]; RYR1 [PMID 10984371, 15381065, 15628869]; S100A13 [PMID 10984371, 16766622]; S100A2 [PMID 10984371, 17239974]; S100A8 [PMID 10984371, 17050004]; S100A9 [PMID 10984371, 17050004]; SOD1 [PMID 10984371]; SUGT1 [PMID 10984371, 23184943]; TJP1 [PMID 10984371, 11054866]; TNFAIP6 [PMID 10984371, 16768462]; TNNC1 [PMID 10984371, 18212018]; UMOD [PMID 10984371, 35263610]; WNT5A [PMID 10984371, 24658506].
CCL7 has its expression controlled by TNF.
CCL7 has its state changed by CD36 [PMID 32219433, 35380827]; SLC22A11 [PMID 20639259, 32219433]; SLC22A12 [PMID 20639259, 32219433].
CCL7 is affected by 1,4-phenylenediamine [PMID 27585668]; 2,2',4,4',5,5'-hexachlorobiphenyl [PMID 23146750]; 2,2',4,4'-Tetrabromodiphenyl ether [PMID 23146750]; 2,2',5,5'-tetrachlorobiphenyl [PMID 36804509]; 2,3,7,8-tetrachlorodibenzodioxine [PMID 19933214, 21296121]; Arsenic Trioxide [PMID 19828696, 37166470]; CGP 52608 [PMID 28238834]; Manganese [PMID 17175027]; S-(1,2-dichlorovinyl)-L-cysteine [PMID 35811015]; aflatoxin B1 [PMID 27153756]; aldehyde [PMID 25014914]; all-trans-retinoic acid [PMID 19828696, 33167477]; apocynin [PMID 22414048]; atrazine [PMID 18585445, 22378314]; benzo[a]pyrene [PMID 22316170]; bis(2-chloroethyl) sulfide [PMID 33491125]; bisphenol A [PMID 25181051, 29275510, 32144343, 34947998]; butanal [PMID 26079696]; cannabidiol [PMID 31250491]; cannabinoid [PMID 31250491]; dichromium trioxide [PMID 24885771]; doxorubicin [PMID 29803840]; ferric oxide [PMID 24885771]; hydrogen peroxide [PMID 32949572, 35123994]; isoprenaline [PMID 24286936].
CCL7 is affected by lipopolysaccharide [PMID 18437699, 32800949]; malathion [PMID 37047231]; manganese(II) chloride [PMID 17175027, 28801915]; nickel atom [PMID 24768652, 25583101]; nickel dichloride [PMID 18437699, 23090859]; pentanal [PMID 26079696]; perfluorooctane-1-sulfonic acid [PMID 32219433]; perfluorooctanoic acid [PMID 32219433]; piperidines [PMID 10843593]; propanal [PMID 26079696]; silicon dioxide [PMID 25895662]; sodium arsenite [PMID 21911445, 28595984, 34032870]; valproic acid [PMID 29154799].
CCL7 is in a complex with RORA.